Organism: Brucella suis (strain ATCC 23445 / NCTC 10510)

Sub-pathway: 1-deoxy-D-xylulose 5-phosphate from D-glyceraldehyde 3-phosphate and pyruvate
Step 1 of 1: 1-deoxy-D-xylulose-5-phosphate synthase, gene dxs (BSUIS_A0462), UniProt B0CKC0, EC 2.2.1.7
  D-glyceraldehyde 3-phosphate + pyruvate + H(+) = 1-deoxy-D-xylulose 5-phosphate + CO2 [RHEA:12605]
  Cofactors: Mg(2+), thiamine diphosphate
  Function: Catalyzes the acyloin condensation reaction between C atoms 2 and 3 of pyruvate and glyceraldehyde 3-phosphate to yield 1-deoxy-D-xylulose-5-phosphate (DXP).
  Evidence for the pathway: by sequence model

Pathway: 1-deoxy-D-xylulose 5-phosphate biosynthesis (metabolic intermediate biosynthesis) in Brucella suis (strain ATCC 23445 / NCTC 10510).
